Proposed metabolic pathway of the relevant eicosanoids
Eicosanoids metabolized through LOX distinguish asthma–COPD overlap from COPD by metabolomics study. Chuanxu Cai, et al. Int J Chron Obstruct Pulmon Dis. 2019;14:1769-1778. PMC6689553, F4

Proposed metabolic pathway of the relevant eicosanoids. White column: healthy control (HC) group; pink column: COPD group; red column: asthma–COPD overlap (ACO) group. #, significantly compared with healthy control; $, significantly compared with COPD.

Text mining of the figure suggests these Homo sapiens genes: ALOX15, GPX4, COPD, GPX1
